NLGN4X: pathway-derived functional interactions
Reactome functional interaction network. Organism: Homo sapiens.

- NLGN4X is functionally linked, without direction, to [same complex, shared input] CASK, DBNL, DLG2, DLG3, DLG4, DLGAP1, DLGAP2, DLGAP3, DLGAP4, EPB41, EPB41L2, EPB41L3, EPB41L5, GRM1, GRM5, HOMER1, HOMER2, HOMER3, NRXN1, NRXN2, NRXN3, SHANK1, SHANK2, SHANK3.